2-methoxybenzoate (cpd24330) in ModelSEED biochemistry

formula C8H7O3, charge -1, mass 152.0; SMILES COc1ccccc1C(=O)[O-]; InChIKey ILUJQPXNXACGAN-UHFFFAOYSA-M

Synonyms: 2-anisic acid; 2-methoxy-benzoic acid; 2-methoxybenzoic acid; O-methylsalicylate; O-methylsalicylic acid; o-anisic acid; o-methoxybenzoic acid; o-methoxybenzoic acid anion

MetaCyc CPD-14380; ChEBI 59128

Consumed in:
- ATP + NADPH + H+ + 2-methoxybenzoate <=> NADP + PPi + AMP + 2-methoxybenzaldehyde (rxn56619)
- H+ + 2-methoxybenzoate + a [Co(I) methoxylated-aromatic-compound-specific corrinoid protein] <=> SALC + a [methyl-Co(III) methoxylated-aromatic-compound-specific corrinoid protein] (rxn58164)